allantoin degradation to ureidoglycolate II (ammonia producing)

Organism: Arabidopsis thaliana
Source: AraCyc PMN 17

Identifier: PWY-5698
Pathway class: Allantoin Degradation
Part of: allantoin degradation to glyoxylate II
References: PMID 18065556, 16496096, 10601204

Summary:
Supporting evidence for this pathway in Arabidopsis thaliana col: This pathway is on the list of Common Viridiplantae Pathways (CVP) generated for the COMET project, which includes pathways that are thought to be present in all or most Viridiplantae species including algae. All UPP pathways are automatically imported into databases regardless of Pathologic predictions. Summary from MetaCyc: Many organisms that degrade (S)-(+)-allantoin do so with the concomitant production of ammonia. Following (S)-(+)-allantoin ring opening by allantoinase, there are two immediate steps in which ammonia can form - the conversion of allantoate to (S)-ureidoglycine, and the conversion of the later to (S)-ureidoglycolate [PMID 10601204]. This conversion has been documented in several plants [PMID 15020640, 19935661]. In plants these reactions occur in the endoplasmic reticulum [PMID 16661891, 20038185]. Other organisms can perform this conversion in a single step with production of urea (see allantoin degradation to ureidoglycolate I (urea producing)).

Steps:
1. (S)-(+)-allantoin [out] + H+ [out] => (S)-(+)-allantoin [in] + H+ [in] (TRANS-RXN0-444)
   no enzyme is linked to this step in the database
2. (S)-(+)-allantoin + H2O => H+ + allantoate (EC 3.5.2.5; ALLANTOINASE-RXN)
   enzyme: allantoinase, encoded by AT4G04955
3. 2 H+ + allantoate + H2O => (S)-ureidoglycine + ammonium + CO2 (EC 3.5.3.9; ALLANTOATE-DEIMINASE-RXN)
   no enzyme is linked to this step in the database
4. (S)-ureidoglycine + H2O => (S)-ureidoglycolate + ammonium (EC 3.5.3.26; URUR-RXN)
   enzyme: ureidoglycine aminohydrolase, encoded by UGlyAH (AT4G17050); located in endoplasmic reticulum; evidence: PMID 19935661. Note: The UGlyAH gene, encoding ureidoglycine aminohydrolase, has been discovered based on its functional association with the AtAAH gene and possession of a predicted ER targeting sequence [PMID 19935661]. The gene was cloned, expressed and purified. The purified protein showed no activity with allantoate as substrate, but when combined with allantoate amidohydrolase, the ammonium release was accelerated, and stoichiometric amounts of (S)-ureidoglycolate were generated. When ureidoglycolate amidohydrolase was also added to the mixture, allantoate was completely hydrolyzed to glyoxylate and ammonia without a urea intermediate, confirming that UGlyAH encodes an enzyme that converts a (-)-ureidoglycine to (S)-ureidoglycolate [PMID 19935661].

Genes (3): ALN, UGLYAH, AAH
